MNXR185103: reaction in the MetaNetX namespace

Reaction: D-glucose = D-glucono-1,5-lactone + 2 e(-)
Not balanced or not checked.
Compounds:
- D-glucose (MNXM1364061; chebi:4167), C6H12O6, charge 0, SMILES OC[C@H]1OC(O)[C@H](O)[C@@H](O)[C@@H]1O
- D-glucono-1,5-lactone (MNXM1369177; chebi:16217), C6H10O6, charge 0, SMILES O=C1O[C@H](CO)[C@@H](O)[C@H](O)[C@H]1O
- e(-) (MNXM861; chebi:10545)

The same reaction in each source database:
- ModelSEED rxn43358: 2 H+ + Gluconolactone + 2 e- = D-Glucose
